One subsystem of iLB1027_lipid, a genome-scale metabolic model of Phaeodactylum tricornutum CCAP 1055/1: 298 reactions and 17 genes (part 1 of 3).

1. Glycerol-3-phosphate: acyl-ACP acyltransferase (14:0), EC 2.3.1.15
   Glycerol 3-phosphate + Myristoyl-ACP (n-C14:0ACP) → 1-tetradecanoyl-sn-glycerol 3-phosphate + Acyl carrier protein  (chloroplast)
   Genes: PHATRDRAFT_3262

2. 1-Tetradecanoyl-sn-glycerol-3-phosphate O-acyltransferase (16:0) (ACP Substrate)
   1-tetradecanoyl-sn-glycerol 3-phosphate + Palmitoyl-ACP (n-C16:0ACP) → Acyl carrier protein + 1-tetradecanoyl-2-hexadecanoyl-sn-glycerol-3-phosphate  (chloroplast)
   Genes: PHATRDRAFT_11916

3. Phosphatidate phosphatase(14:0/16:0) chloroplast
   H2O + 1-tetradecanoyl-2-hexadecanoyl-sn-glycerol-3-phosphate → 1,2-Diacyl-sn-glycerol(14:0/16:0) + Phosphate  (chloroplast)
   Genes: PHATRDRAFT_32083

4. Monogalactosyldiacylglycerol synthase(14:0/16:0)
   1,2-Diacyl-sn-glycerol(14:0/16:0) + UDPgalactose → H+ + 1,2-Diacyl-3-O-galactosyl-sn-glycerol(14:0/16:0) + UDP  (chloroplast)
   Genes: PHATRDRAFT_14125 or PHATRDRAFT_54168 or PHATRDRAFT_9619

5. Galactolipid galactosyltransferase(16:1(9Z)/16:0)
   1,2-Diacyl-3-O-galactosyl-sn-glycerol(14:0/16:0) + 1,2-Diacyl-3-O-galactosyl-sn-glycerol(16:1(9Z)/16:0) → 1,2-Diacyl-sn-glycerol(14:0/16:0) + Digalactosyl-diacylglycerol(16:1(9Z)/16:0)  (chloroplast)
   Genes: PHATRDRAFT_12884

6. Galactolipid acylhydrolase (DGDG)(16:1(9Z)/16:0)
   Digalactosyl-diacylglycerol(16:1(9Z)/16:0) + 2 H2O → 3-(6-O-alpha-D-galactosyl-beta-D-Galactosyl)-sn-glycerol + 2 H+ + Hexadecanoate (n-C16:0) + Hexadecenoate (n-C16:1)  (chloroplast)
   Genes: PHATRDRAFT_46193

7. Galactolipid galactosyltransferase(18:1(9Z)/16:1(9Z))
   1,2-Diacyl-3-O-galactosyl-sn-glycerol(14:0/16:0) + Monogalactosyldiacylglycerol (1-(9Z)-octadecenoyl,2-(9Z)-hexadecenoyl, 18:1(9Z)/16:1(9Z)) → 1,2-Diacyl-sn-glycerol(14:0/16:0) + Digalactosyldiacylglycerol (1-(9Z)-octadecenoyl,2-(9Z)-hexadecenoyl, 18:1(9Z)/16:1(9Z))  (chloroplast)
   Genes: PHATRDRAFT_12884

8. Galactolipid acylhydrolase (DGDG)(18:1(9Z)/16:1(9Z))
   Digalactosyldiacylglycerol (1-(9Z)-octadecenoyl,2-(9Z)-hexadecenoyl, 18:1(9Z)/16:1(9Z)) + 2 H2O → 3-(6-O-alpha-D-galactosyl-beta-D-Galactosyl)-sn-glycerol + 2 H+ + Hexadecenoate (n-C16:1) + Octadecenoate (n-C18:1)  (chloroplast)
   Genes: PHATRDRAFT_46193

9. Galactolipid galactosyltransferase(16:1(9Z)/16:1(9Z))
   1,2-Diacyl-3-O-galactosyl-sn-glycerol(14:0/16:0) + 1,2-Diacyl-3-beta-D-galactosyl-sn-glycerol (n-C16 1) → 1,2-Diacyl-sn-glycerol(14:0/16:0) + Digalactosyl-diacylglycerol(n-C16 1)  (chloroplast)
   Genes: PHATRDRAFT_12884

10. Galactolipid acylhydrolase (DGDG)(16:1(9Z)/16:1(9Z))
   Digalactosyl-diacylglycerol(n-C16 1) + 2 H2O → 3-(6-O-alpha-D-galactosyl-beta-D-Galactosyl)-sn-glycerol + 2 H+ + 2 Hexadecenoate (n-C16:1)  (chloroplast)
   Genes: PHATRDRAFT_46193

11. Galactolipid galactosyltransferase(20:5(5Z,8Z,11Z,14Z,17Z)/16:0)
   1,2-Diacyl-3-O-galactosyl-sn-glycerol(14:0/16:0) + 1,2-Diacyl-3-O-galactosyl-sn-glycerol(20:5(5Z,8Z,11Z,14Z,17Z)/16:0) → 1,2-Diacyl-sn-glycerol(14:0/16:0) + Digalactosyl-diacylglycerol(20:5(5Z,8Z,11Z,14Z,17Z)/16:0)  (chloroplast)
   Genes: PHATRDRAFT_12884

12. Galactolipid acylhydrolase (DGDG)(20:5(5Z,8Z,11Z,14Z,17Z)/16:0)
   Digalactosyl-diacylglycerol(20:5(5Z,8Z,11Z,14Z,17Z)/16:0) + 2 H2O → 3-(6-O-alpha-D-galactosyl-beta-D-Galactosyl)-sn-glycerol + 2 H+ + Hexadecanoate (n-C16:0) + Timnodonic acid C20:5, n-3  (chloroplast)
   Genes: PHATRDRAFT_46193

13. Galactolipid galactosyltransferase(20:5(5Z,8Z,11Z,14Z,17Z)/16:1(9Z))
   1,2-Diacyl-3-O-galactosyl-sn-glycerol(14:0/16:0) + 1,2-Diacyl-3-O-galactosyl-sn-glycerol(20:5(5Z,8Z,11Z,14Z,17Z)/16:1(9Z)) → 1,2-Diacyl-sn-glycerol(14:0/16:0) + Digalactosyl-diacylglycerol(20:5(5Z,8Z,11Z,14Z,17Z)/16:1(9Z))  (chloroplast)
   Genes: PHATRDRAFT_12884

14. Galactolipid acylhydrolase (DGDG)(20:5(5Z,8Z,11Z,14Z,17Z)/16:1(9Z))
   Digalactosyl-diacylglycerol(20:5(5Z,8Z,11Z,14Z,17Z)/16:1(9Z)) + 2 H2O → 3-(6-O-alpha-D-galactosyl-beta-D-Galactosyl)-sn-glycerol + 2 H+ + Hexadecenoate (n-C16:1) + Timnodonic acid C20:5, n-3  (chloroplast)
   Genes: PHATRDRAFT_46193

15. Galactolipid galactosyltransferase(20:5(5Z,8Z,11Z,14Z,17Z)/16:2(9Z,12Z))
   1,2-Diacyl-3-O-galactosyl-sn-glycerol(14:0/16:0) + 1,2-Diacyl-3-O-galactosyl-sn-glycerol(20:5(5Z,8Z,11Z,14Z,17Z)/16:2(9Z,12Z)) → 1,2-Diacyl-sn-glycerol(14:0/16:0) + Digalactosyl-diacylglycerol(20:5(5Z,8Z,11Z,14Z,17Z)/16:2(9Z,12Z))  (chloroplast)
   Genes: PHATRDRAFT_12884

16. Galactolipid acylhydrolase (DGDG)(20:5(5Z,8Z,11Z,14Z,17Z)/16:2(9Z,12Z))
   Digalactosyl-diacylglycerol(20:5(5Z,8Z,11Z,14Z,17Z)/16:2(9Z,12Z)) + 2 H2O → 3-(6-O-alpha-D-galactosyl-beta-D-Galactosyl)-sn-glycerol + 2 H+ + (9Z,12Z)-hexadecadienoate + Timnodonic acid C20:5, n-3  (chloroplast)
   Genes: PHATRDRAFT_46193

17. Galactolipid galactosyltransferase(18:1(9Z)/16:2(9Z,12Z))
   1,2-Diacyl-3-O-galactosyl-sn-glycerol(14:0/16:0) + 1,2-Diacyl-3-O-galactosyl-sn-glycerol(18:1(9Z)/16:2(9Z,12Z)) → 1,2-Diacyl-sn-glycerol(14:0/16:0) + Digalactosyl-diacylglycerol(18:1(9Z)/16:2(9Z,12Z))  (chloroplast)
   Genes: PHATRDRAFT_12884

18. Galactolipid acylhydrolase (DGDG)(18:1(9Z)/16:2(9Z,12Z))
   Digalactosyl-diacylglycerol(18:1(9Z)/16:2(9Z,12Z)) + 2 H2O → 3-(6-O-alpha-D-galactosyl-beta-D-Galactosyl)-sn-glycerol + 2 H+ + (9Z,12Z)-hexadecadienoate + Octadecenoate (n-C18:1)  (chloroplast)
   Genes: PHATRDRAFT_46193

19. Galactolipid galactosyltransferase(18:1(9Z)/16:3(6Z,9Z,12Z))
   1,2-Diacyl-3-O-galactosyl-sn-glycerol(14:0/16:0) + 1,2-Diacyl-3-O-galactosyl-sn-glycerol(18:1(9Z)/16:3(6Z,9Z,12Z)) → 1,2-Diacyl-sn-glycerol(14:0/16:0) + Digalactosyl-diacylglycerol(18:1(9Z)/16:3(6Z,9Z,12Z))  (chloroplast)
   Genes: PHATRDRAFT_12884

20. Galactolipid acylhydrolase (DGDG)(18:1(9Z)/16:3(6Z,9Z,12Z))
   Digalactosyl-diacylglycerol(18:1(9Z)/16:3(6Z,9Z,12Z)) + 2 H2O → 3-(6-O-alpha-D-galactosyl-beta-D-Galactosyl)-sn-glycerol + 2 H+ + (6Z,9Z,12Z)-hexadecatrienoate (C16:3) + Octadecenoate (n-C18:1)  (chloroplast)
   Genes: PHATRDRAFT_46193

21. Galactolipid acylhydrolase (MGDG)(14:0/16:0)
   2 H2O + 1,2-Diacyl-3-O-galactosyl-sn-glycerol(14:0/16:0) → Galactosylglycerol + 2 H+ + Hexadecanoate (n-C16:0) + Tetradecanoate (n-C14:0)  (chloroplast)
   Genes: PHATRDRAFT_46193

22. Galactolipid galactosyltransferase(20:5(5Z,8Z,11Z,14Z,17Z)/16:3(6Z,9Z,12Z))
   1,2-Diacyl-3-O-galactosyl-sn-glycerol(14:0/16:0) + 1,2-Diacyl-3-O-galactosyl-sn-glycerol(20:5(5Z,8Z,11Z,14Z,17Z)/16:3(6Z,9Z,12Z)) → 1,2-Diacyl-sn-glycerol(14:0/16:0) + Digalactosyl-diacylglycerol(20:5(5Z,8Z,11Z,14Z,17Z)/16:3(6Z,9Z,12Z))  (chloroplast)
   Genes: PHATRDRAFT_12884

23. Galactolipid acylhydrolase (DGDG)(20:5(5Z,8Z,11Z,14Z,17Z)/16:3(6Z,9Z,12Z))
   Digalactosyl-diacylglycerol(20:5(5Z,8Z,11Z,14Z,17Z)/16:3(6Z,9Z,12Z)) + 2 H2O → 3-(6-O-alpha-D-galactosyl-beta-D-Galactosyl)-sn-glycerol + 2 H+ + (6Z,9Z,12Z)-hexadecatrienoate (C16:3) + Timnodonic acid C20:5, n-3  (chloroplast)
   Genes: PHATRDRAFT_46193

24. 1-Tetradecanoyl-sn-glycerol-3-phosphate O-acyltransferase (16:1(9Z)) (ACP Substrate)
   1-tetradecanoyl-sn-glycerol 3-phosphate + Cis-hexadec-9-enoyl-[acyl-carrier protein] (n-C16:1) → Acyl carrier protein + 1-tetradecanoyl-2-9-hexadecenoyl-sn-glycerol-3-phosphate  (chloroplast)
   Genes: PHATRDRAFT_11916

25. Phosphatidate phosphatase(14:0/16:1(9Z)) chloroplast
   H2O + 1-tetradecanoyl-2-9-hexadecenoyl-sn-glycerol-3-phosphate → 1,2-Diacyl-sn-glycerol(14:0/16:1(9Z)) + Phosphate  (chloroplast)
   Genes: PHATRDRAFT_32083

26. Monogalactosyldiacylglycerol synthase(14:0/16:1(9Z))
   1,2-Diacyl-sn-glycerol(14:0/16:1(9Z)) + UDPgalactose → H+ + 1,2-Diacyl-3-O-galactosyl-sn-glycerol(14:0/16:1(9Z)) + UDP  (chloroplast)
   Genes: PHATRDRAFT_14125 or PHATRDRAFT_54168 or PHATRDRAFT_9619

27. Delta-12 desaturase (14:0/16:2(9Z,12Z))(MGDG sn-2)
   2 Reduced ferredoxin + 2 H+ + 1,2-Diacyl-3-O-galactosyl-sn-glycerol(14:0/16:1(9Z)) + O2 → 2 Oxidized ferredoxin + 2 H2O + 1,2-Diacyl-3-O-galactosyl-sn-glycerol(14:0/16:2(9Z,12Z))  (chloroplast)
   Genes: PTD12 [PHATRDRAFT_48423]

28. Delta-6` desaturase (14:0/16:3(6Z,9Z,12Z))(MGDG sn-2)
   2 Reduced ferredoxin + 2 H+ + 1,2-Diacyl-3-O-galactosyl-sn-glycerol(14:0/16:2(9Z,12Z)) + O2 → 2 Oxidized ferredoxin + 2 H2O + 1,2-Diacyl-3-O-galactosyl-sn-glycerol(14:0/16:3(6Z,9Z,12Z))  (chloroplast)
   Genes: PHATRDRAFT_44622

29. Galactolipid galactosyltransferase(16:1(9Z)/16:0)
   1,2-Diacyl-3-O-galactosyl-sn-glycerol(14:0/16:3(6Z,9Z,12Z)) + 1,2-Diacyl-3-O-galactosyl-sn-glycerol(16:1(9Z)/16:0) → 1,2-Diacyl-sn-glycerol(14:0/16:3(6Z,9Z,12Z)) + Digalactosyl-diacylglycerol(16:1(9Z)/16:0)  (chloroplast)
   Genes: PHATRDRAFT_12884

30. Monogalactosyldiacylglycerol synthase(14:0/16:3(6Z,9Z,12Z))
   1,2-Diacyl-sn-glycerol(14:0/16:3(6Z,9Z,12Z)) + UDPgalactose → H+ + 1,2-Diacyl-3-O-galactosyl-sn-glycerol(14:0/16:3(6Z,9Z,12Z)) + UDP  (chloroplast)
   Genes: PHATRDRAFT_14125 or PHATRDRAFT_54168 or PHATRDRAFT_9619

31. Galactolipid galactosyltransferase(18:1(9Z)/16:1(9Z))
   1,2-Diacyl-3-O-galactosyl-sn-glycerol(14:0/16:3(6Z,9Z,12Z)) + Monogalactosyldiacylglycerol (1-(9Z)-octadecenoyl,2-(9Z)-hexadecenoyl, 18:1(9Z)/16:1(9Z)) → 1,2-Diacyl-sn-glycerol(14:0/16:3(6Z,9Z,12Z)) + Digalactosyldiacylglycerol (1-(9Z)-octadecenoyl,2-(9Z)-hexadecenoyl, 18:1(9Z)/16:1(9Z))  (chloroplast)
   Genes: PHATRDRAFT_12884

32. Galactolipid galactosyltransferase(16:1(9Z)/16:1(9Z))
   1,2-Diacyl-3-O-galactosyl-sn-glycerol(14:0/16:3(6Z,9Z,12Z)) + 1,2-Diacyl-3-beta-D-galactosyl-sn-glycerol (n-C16 1) → 1,2-Diacyl-sn-glycerol(14:0/16:3(6Z,9Z,12Z)) + Digalactosyl-diacylglycerol(n-C16 1)  (chloroplast)
   Genes: PHATRDRAFT_12884

33. Galactolipid galactosyltransferase(20:5(5Z,8Z,11Z,14Z,17Z)/16:0)
   1,2-Diacyl-3-O-galactosyl-sn-glycerol(14:0/16:3(6Z,9Z,12Z)) + 1,2-Diacyl-3-O-galactosyl-sn-glycerol(20:5(5Z,8Z,11Z,14Z,17Z)/16:0) → 1,2-Diacyl-sn-glycerol(14:0/16:3(6Z,9Z,12Z)) + Digalactosyl-diacylglycerol(20:5(5Z,8Z,11Z,14Z,17Z)/16:0)  (chloroplast)
   Genes: PHATRDRAFT_12884

34. Galactolipid galactosyltransferase(18:1(9Z)/16:2(9Z,12Z))
   1,2-Diacyl-3-O-galactosyl-sn-glycerol(14:0/16:3(6Z,9Z,12Z)) + 1,2-Diacyl-3-O-galactosyl-sn-glycerol(18:1(9Z)/16:2(9Z,12Z)) → 1,2-Diacyl-sn-glycerol(14:0/16:3(6Z,9Z,12Z)) + Digalactosyl-diacylglycerol(18:1(9Z)/16:2(9Z,12Z))  (chloroplast)
   Genes: PHATRDRAFT_12884

35. Galactolipid galactosyltransferase(20:5(5Z,8Z,11Z,14Z,17Z)/16:1(9Z))
   1,2-Diacyl-3-O-galactosyl-sn-glycerol(14:0/16:3(6Z,9Z,12Z)) + 1,2-Diacyl-3-O-galactosyl-sn-glycerol(20:5(5Z,8Z,11Z,14Z,17Z)/16:1(9Z)) → 1,2-Diacyl-sn-glycerol(14:0/16:3(6Z,9Z,12Z)) + Digalactosyl-diacylglycerol(20:5(5Z,8Z,11Z,14Z,17Z)/16:1(9Z))  (chloroplast)
   Genes: PHATRDRAFT_12884

36. Galactolipid galactosyltransferase(20:5(5Z,8Z,11Z,14Z,17Z)/16:2(9Z,12Z))
   1,2-Diacyl-3-O-galactosyl-sn-glycerol(14:0/16:3(6Z,9Z,12Z)) + 1,2-Diacyl-3-O-galactosyl-sn-glycerol(20:5(5Z,8Z,11Z,14Z,17Z)/16:2(9Z,12Z)) → 1,2-Diacyl-sn-glycerol(14:0/16:3(6Z,9Z,12Z)) + Digalactosyl-diacylglycerol(20:5(5Z,8Z,11Z,14Z,17Z)/16:2(9Z,12Z))  (chloroplast)
   Genes: PHATRDRAFT_12884

37. Galactolipid galactosyltransferase(20:5(5Z,8Z,11Z,14Z,17Z)/16:3(6Z,9Z,12Z))
   1,2-Diacyl-3-O-galactosyl-sn-glycerol(14:0/16:3(6Z,9Z,12Z)) + 1,2-Diacyl-3-O-galactosyl-sn-glycerol(20:5(5Z,8Z,11Z,14Z,17Z)/16:3(6Z,9Z,12Z)) → 1,2-Diacyl-sn-glycerol(14:0/16:3(6Z,9Z,12Z)) + Digalactosyl-diacylglycerol(20:5(5Z,8Z,11Z,14Z,17Z)/16:3(6Z,9Z,12Z))  (chloroplast)
   Genes: PHATRDRAFT_12884

38. Galactolipid galactosyltransferase(18:1(9Z)/16:3(6Z,9Z,12Z))
   1,2-Diacyl-3-O-galactosyl-sn-glycerol(14:0/16:3(6Z,9Z,12Z)) + 1,2-Diacyl-3-O-galactosyl-sn-glycerol(18:1(9Z)/16:3(6Z,9Z,12Z)) → 1,2-Diacyl-sn-glycerol(14:0/16:3(6Z,9Z,12Z)) + Digalactosyl-diacylglycerol(18:1(9Z)/16:3(6Z,9Z,12Z))  (chloroplast)
   Genes: PHATRDRAFT_12884

39. Galactolipid acylhydrolase (MGDG)(14:0/16:3(6Z,9Z,12Z))
   2 H2O + 1,2-Diacyl-3-O-galactosyl-sn-glycerol(14:0/16:3(6Z,9Z,12Z)) → Galactosylglycerol + 2 H+ + (6Z,9Z,12Z)-hexadecatrienoate (C16:3) + Tetradecanoate (n-C14:0)  (chloroplast)
   Genes: PHATRDRAFT_46193

40. Galactolipid galactosyltransferase(16:1(9Z)/16:0)
   1,2-Diacyl-3-O-galactosyl-sn-glycerol(14:0/16:2(9Z,12Z)) + 1,2-Diacyl-3-O-galactosyl-sn-glycerol(16:1(9Z)/16:0) → 1,2-Diacyl-sn-glycerol(14:0/16:2(9Z,12Z)) + Digalactosyl-diacylglycerol(16:1(9Z)/16:0)  (chloroplast)
   Genes: PHATRDRAFT_12884

41. Monogalactosyldiacylglycerol synthase(14:0/16:2(9Z,12Z))
   1,2-Diacyl-sn-glycerol(14:0/16:2(9Z,12Z)) + UDPgalactose → H+ + 1,2-Diacyl-3-O-galactosyl-sn-glycerol(14:0/16:2(9Z,12Z)) + UDP  (chloroplast)
   Genes: PHATRDRAFT_14125 or PHATRDRAFT_54168 or PHATRDRAFT_9619

42. Galactolipid galactosyltransferase(18:1(9Z)/16:1(9Z))
   1,2-Diacyl-3-O-galactosyl-sn-glycerol(14:0/16:2(9Z,12Z)) + Monogalactosyldiacylglycerol (1-(9Z)-octadecenoyl,2-(9Z)-hexadecenoyl, 18:1(9Z)/16:1(9Z)) → 1,2-Diacyl-sn-glycerol(14:0/16:2(9Z,12Z)) + Digalactosyldiacylglycerol (1-(9Z)-octadecenoyl,2-(9Z)-hexadecenoyl, 18:1(9Z)/16:1(9Z))  (chloroplast)
   Genes: PHATRDRAFT_12884

43. Galactolipid galactosyltransferase(16:1(9Z)/16:1(9Z))
   1,2-Diacyl-3-O-galactosyl-sn-glycerol(14:0/16:2(9Z,12Z)) + 1,2-Diacyl-3-beta-D-galactosyl-sn-glycerol (n-C16 1) → 1,2-Diacyl-sn-glycerol(14:0/16:2(9Z,12Z)) + Digalactosyl-diacylglycerol(n-C16 1)  (chloroplast)
   Genes: PHATRDRAFT_12884

44. Galactolipid galactosyltransferase(20:5(5Z,8Z,11Z,14Z,17Z)/16:0)
   1,2-Diacyl-3-O-galactosyl-sn-glycerol(14:0/16:2(9Z,12Z)) + 1,2-Diacyl-3-O-galactosyl-sn-glycerol(20:5(5Z,8Z,11Z,14Z,17Z)/16:0) → 1,2-Diacyl-sn-glycerol(14:0/16:2(9Z,12Z)) + Digalactosyl-diacylglycerol(20:5(5Z,8Z,11Z,14Z,17Z)/16:0)  (chloroplast)
   Genes: PHATRDRAFT_12884

45. Galactolipid galactosyltransferase(18:1(9Z)/16:2(9Z,12Z))
   1,2-Diacyl-3-O-galactosyl-sn-glycerol(14:0/16:2(9Z,12Z)) + 1,2-Diacyl-3-O-galactosyl-sn-glycerol(18:1(9Z)/16:2(9Z,12Z)) → 1,2-Diacyl-sn-glycerol(14:0/16:2(9Z,12Z)) + Digalactosyl-diacylglycerol(18:1(9Z)/16:2(9Z,12Z))  (chloroplast)
   Genes: PHATRDRAFT_12884

46. Galactolipid galactosyltransferase(20:5(5Z,8Z,11Z,14Z,17Z)/16:1(9Z))
   1,2-Diacyl-3-O-galactosyl-sn-glycerol(14:0/16:2(9Z,12Z)) + 1,2-Diacyl-3-O-galactosyl-sn-glycerol(20:5(5Z,8Z,11Z,14Z,17Z)/16:1(9Z)) → 1,2-Diacyl-sn-glycerol(14:0/16:2(9Z,12Z)) + Digalactosyl-diacylglycerol(20:5(5Z,8Z,11Z,14Z,17Z)/16:1(9Z))  (chloroplast)
   Genes: PHATRDRAFT_12884

47. Galactolipid galactosyltransferase(20:5(5Z,8Z,11Z,14Z,17Z)/16:2(9Z,12Z))
   1,2-Diacyl-3-O-galactosyl-sn-glycerol(14:0/16:2(9Z,12Z)) + 1,2-Diacyl-3-O-galactosyl-sn-glycerol(20:5(5Z,8Z,11Z,14Z,17Z)/16:2(9Z,12Z)) → 1,2-Diacyl-sn-glycerol(14:0/16:2(9Z,12Z)) + Digalactosyl-diacylglycerol(20:5(5Z,8Z,11Z,14Z,17Z)/16:2(9Z,12Z))  (chloroplast)
   Genes: PHATRDRAFT_12884

48. Galactolipid galactosyltransferase(18:1(9Z)/16:3(6Z,9Z,12Z))
   1,2-Diacyl-3-O-galactosyl-sn-glycerol(14:0/16:2(9Z,12Z)) + 1,2-Diacyl-3-O-galactosyl-sn-glycerol(18:1(9Z)/16:3(6Z,9Z,12Z)) → 1,2-Diacyl-sn-glycerol(14:0/16:2(9Z,12Z)) + Digalactosyl-diacylglycerol(18:1(9Z)/16:3(6Z,9Z,12Z))  (chloroplast)
   Genes: PHATRDRAFT_12884

49. Galactolipid acylhydrolase (MGDG)(14:0/16:2(9Z,12Z))
   2 H2O + 1,2-Diacyl-3-O-galactosyl-sn-glycerol(14:0/16:2(9Z,12Z)) → Galactosylglycerol + 2 H+ + (9Z,12Z)-hexadecadienoate + Tetradecanoate (n-C14:0)  (chloroplast)
   Genes: PHATRDRAFT_46193

50. Galactolipid galactosyltransferase(20:5(5Z,8Z,11Z,14Z,17Z)/16:3(6Z,9Z,12Z))
   1,2-Diacyl-3-O-galactosyl-sn-glycerol(14:0/16:2(9Z,12Z)) + 1,2-Diacyl-3-O-galactosyl-sn-glycerol(20:5(5Z,8Z,11Z,14Z,17Z)/16:3(6Z,9Z,12Z)) → 1,2-Diacyl-sn-glycerol(14:0/16:2(9Z,12Z)) + Digalactosyl-diacylglycerol(20:5(5Z,8Z,11Z,14Z,17Z)/16:3(6Z,9Z,12Z))  (chloroplast)
   Genes: PHATRDRAFT_12884

51. Galactolipid galactosyltransferase(16:1(9Z)/16:0)
   1,2-Diacyl-3-O-galactosyl-sn-glycerol(14:0/16:1(9Z)) + 1,2-Diacyl-3-O-galactosyl-sn-glycerol(16:1(9Z)/16:0) → 1,2-Diacyl-sn-glycerol(14:0/16:1(9Z)) + Digalactosyl-diacylglycerol(16:1(9Z)/16:0)  (chloroplast)
   Genes: PHATRDRAFT_12884

52. Galactolipid galactosyltransferase(18:1(9Z)/16:1(9Z))
   1,2-Diacyl-3-O-galactosyl-sn-glycerol(14:0/16:1(9Z)) + Monogalactosyldiacylglycerol (1-(9Z)-octadecenoyl,2-(9Z)-hexadecenoyl, 18:1(9Z)/16:1(9Z)) → 1,2-Diacyl-sn-glycerol(14:0/16:1(9Z)) + Digalactosyldiacylglycerol (1-(9Z)-octadecenoyl,2-(9Z)-hexadecenoyl, 18:1(9Z)/16:1(9Z))  (chloroplast)
   Genes: PHATRDRAFT_12884

53. Galactolipid galactosyltransferase(16:1(9Z)/16:1(9Z))
   1,2-Diacyl-3-O-galactosyl-sn-glycerol(14:0/16:1(9Z)) + 1,2-Diacyl-3-beta-D-galactosyl-sn-glycerol (n-C16 1) → 1,2-Diacyl-sn-glycerol(14:0/16:1(9Z)) + Digalactosyl-diacylglycerol(n-C16 1)  (chloroplast)
   Genes: PHATRDRAFT_12884

54. Galactolipid galactosyltransferase(20:5(5Z,8Z,11Z,14Z,17Z)/16:0)
   1,2-Diacyl-3-O-galactosyl-sn-glycerol(14:0/16:1(9Z)) + 1,2-Diacyl-3-O-galactosyl-sn-glycerol(20:5(5Z,8Z,11Z,14Z,17Z)/16:0) → 1,2-Diacyl-sn-glycerol(14:0/16:1(9Z)) + Digalactosyl-diacylglycerol(20:5(5Z,8Z,11Z,14Z,17Z)/16:0)  (chloroplast)
   Genes: PHATRDRAFT_12884

55. Galactolipid galactosyltransferase(20:5(5Z,8Z,11Z,14Z,17Z)/16:1(9Z))
   1,2-Diacyl-3-O-galactosyl-sn-glycerol(14:0/16:1(9Z)) + 1,2-Diacyl-3-O-galactosyl-sn-glycerol(20:5(5Z,8Z,11Z,14Z,17Z)/16:1(9Z)) → 1,2-Diacyl-sn-glycerol(14:0/16:1(9Z)) + Digalactosyl-diacylglycerol(20:5(5Z,8Z,11Z,14Z,17Z)/16:1(9Z))  (chloroplast)
   Genes: PHATRDRAFT_12884

56. Galactolipid galactosyltransferase(20:5(5Z,8Z,11Z,14Z,17Z)/16:2(9Z,12Z))
   1,2-Diacyl-3-O-galactosyl-sn-glycerol(14:0/16:1(9Z)) + 1,2-Diacyl-3-O-galactosyl-sn-glycerol(20:5(5Z,8Z,11Z,14Z,17Z)/16:2(9Z,12Z)) → 1,2-Diacyl-sn-glycerol(14:0/16:1(9Z)) + Digalactosyl-diacylglycerol(20:5(5Z,8Z,11Z,14Z,17Z)/16:2(9Z,12Z))  (chloroplast)
   Genes: PHATRDRAFT_12884

57. Galactolipid galactosyltransferase(18:1(9Z)/16:2(9Z,12Z))
   1,2-Diacyl-3-O-galactosyl-sn-glycerol(14:0/16:1(9Z)) + 1,2-Diacyl-3-O-galactosyl-sn-glycerol(18:1(9Z)/16:2(9Z,12Z)) → 1,2-Diacyl-sn-glycerol(14:0/16:1(9Z)) + Digalactosyl-diacylglycerol(18:1(9Z)/16:2(9Z,12Z))  (chloroplast)
   Genes: PHATRDRAFT_12884

58. Galactolipid galactosyltransferase(18:1(9Z)/16:3(6Z,9Z,12Z))
   1,2-Diacyl-3-O-galactosyl-sn-glycerol(14:0/16:1(9Z)) + 1,2-Diacyl-3-O-galactosyl-sn-glycerol(18:1(9Z)/16:3(6Z,9Z,12Z)) → 1,2-Diacyl-sn-glycerol(14:0/16:1(9Z)) + Digalactosyl-diacylglycerol(18:1(9Z)/16:3(6Z,9Z,12Z))  (chloroplast)
   Genes: PHATRDRAFT_12884

59. Galactolipid galactosyltransferase(20:5(5Z,8Z,11Z,14Z,17Z)/16:3(6Z,9Z,12Z))
   1,2-Diacyl-3-O-galactosyl-sn-glycerol(14:0/16:1(9Z)) + 1,2-Diacyl-3-O-galactosyl-sn-glycerol(20:5(5Z,8Z,11Z,14Z,17Z)/16:3(6Z,9Z,12Z)) → 1,2-Diacyl-sn-glycerol(14:0/16:1(9Z)) + Digalactosyl-diacylglycerol(20:5(5Z,8Z,11Z,14Z,17Z)/16:3(6Z,9Z,12Z))  (chloroplast)
   Genes: PHATRDRAFT_12884

60. Galactolipid acylhydrolase (MGDG)(14:0/16:1(9Z))
   2 H2O + 1,2-Diacyl-3-O-galactosyl-sn-glycerol(14:0/16:1(9Z)) → Galactosylglycerol + 2 H+ + Hexadecenoate (n-C16:1) + Tetradecanoate (n-C14:0)  (chloroplast)
   Genes: PHATRDRAFT_46193

61. Glycerol-3-phosphate acyltransferase (C16:0), EC 2.3.1.15
   Glycerol 3-phosphate + Palmitoyl-ACP (n-C16:0ACP) → 1-hexadecanoyl-sn-glycerol 3-phosphate + Acyl carrier protein  (chloroplast)
   Genes: PHATRDRAFT_3262
   MetaNetX MNXR99857

62. 1-hexadecanoyl-sn-glycerol 3-phosphate O-acyltransferase (n-C16:0) (ACP substrate), EC 2.3.1.51
   1-hexadecanoyl-sn-glycerol 3-phosphate + Palmitoyl-ACP (n-C16:0ACP) → Acyl carrier protein + 1,2-dihexadecanoyl-sn-glycerol 3-phosphate  (chloroplast)
   Genes: PHATRDRAFT_11916
   MetaNetX MNXR95561

63. CDP-diacylglycerol synthase (16:0/16:0) chloroplast
   CTP + H+ + 1,2-dihexadecanoyl-sn-glycerol 3-phosphate → CDP-1,2-diacyl-sn-glycerol(16:0/16:0) + Diphosphate  (chloroplast)
   Genes: CDS1 [PHATRDRAFT_54756]

64. Glycerol-3-phosphate: acyl-ACP acyltransferase (16:1(9Z))
   Glycerol 3-phosphate + Cis-hexadec-9-enoyl-[acyl-carrier protein] (n-C16:1) → 1-hexadec-9-enoyl-sn-glycerol 3-phosphate + Acyl carrier protein  (chloroplast)
   Genes: PHATRDRAFT_3262

65. 1-9-Hexadecenoyl-sn-glycerol-3-phosphate O-acyltransferase (16:0) (ACP Substrate)
   1-hexadec-9-enoyl-sn-glycerol 3-phosphate + Palmitoyl-ACP (n-C16:0ACP) → Acyl carrier protein + 1-9-Hexadecenoyl-2-Hexadecanoyl-sn-glycerol-3-phosphate  (chloroplast)
   Genes: PHATRDRAFT_11916

66. Phosphatidate phosphatase(16:1(9Z)/16:0) chloroplast
   H2O + 1-9-Hexadecenoyl-2-Hexadecanoyl-sn-glycerol-3-phosphate → 1,2-Diacyl-sn-glycerol(16:1(9Z)/16:0) + Phosphate  (chloroplast)
   Genes: PHATRDRAFT_32083

67. Monogalactosyldiacylglycerol synthase(16:1(9Z)/16:0)
   1,2-Diacyl-sn-glycerol(16:1(9Z)/16:0) + UDPgalactose → H+ + 1,2-Diacyl-3-O-galactosyl-sn-glycerol(16:1(9Z)/16:0) + UDP  (chloroplast)
   Genes: PHATRDRAFT_14125 or PHATRDRAFT_54168 or PHATRDRAFT_9619

68. UDP-galactose-dependent DGDG synthase(16:1(9Z)/16:0)
   1,2-Diacyl-3-O-galactosyl-sn-glycerol(16:1(9Z)/16:0) + UDPgalactose → Digalactosyl-diacylglycerol(16:1(9Z)/16:0) + H+ + UDP  (chloroplast)
   Genes: PHATRDRAFT_11390

69. Galactolipid galactosyltransferase(16:1(9Z)/16:0)
   2 1,2-Diacyl-3-O-galactosyl-sn-glycerol(16:1(9Z)/16:0) → 1,2-Diacyl-sn-glycerol(16:1(9Z)/16:0) + Digalactosyl-diacylglycerol(16:1(9Z)/16:0)  (chloroplast)
   Genes: PHATRDRAFT_12884

70. Galactolipid galactosyltransferase(16:1(9Z)/16:0)
   1,2-Diacyl-3-O-galactosyl-sn-glycerol(16:1(9Z)/16:0) + 1,2-Diacyl-3-beta-D-galactosyl-sn-glycerol (n-C16 1) → 1,2-Diacyl-sn-glycerol (dihexadec-9-enoyl, n-C16:1) + Digalactosyl-diacylglycerol(16:1(9Z)/16:0)  (chloroplast)
   Genes: PHATRDRAFT_12884

71. Monogalactosyldiacylglycerol synthase(16:1(9Z)/16:1(9Z))
   1,2-Diacyl-sn-glycerol (dihexadec-9-enoyl, n-C16:1) + UDPgalactose → H+ + 1,2-Diacyl-3-beta-D-galactosyl-sn-glycerol (n-C16 1) + UDP  (chloroplast)
   Genes: PHATRDRAFT_14125 or PHATRDRAFT_54168 or PHATRDRAFT_9619

72. UDP-galactose-dependent DGDG synthase(16:1(9Z)/16:1(9Z))
   1,2-Diacyl-3-beta-D-galactosyl-sn-glycerol (n-C16 1) + UDPgalactose → Digalactosyl-diacylglycerol(n-C16 1) + H+ + UDP  (chloroplast)
   Genes: PHATRDRAFT_11390

73. Delta-12 desaturase (16:1(9Z)/16:2(9Z,12Z))(MGDG sn-2)
   2 Reduced ferredoxin + 2 H+ + 1,2-Diacyl-3-beta-D-galactosyl-sn-glycerol (n-C16 1) + O2 → 2 Oxidized ferredoxin + 2 H2O + 1,2-Diacyl-3-O-galactosyl-sn-glycerol(16:1(9Z)/16:2(9Z,12Z))  (chloroplast)
   Genes: PTD12 [PHATRDRAFT_48423]

74. Delta-6` desaturase (16:1(9Z)/16:3(6Z,9Z,12Z))(MGDG sn-2)
   2 Reduced ferredoxin + 2 H+ + 1,2-Diacyl-3-O-galactosyl-sn-glycerol(16:1(9Z)/16:2(9Z,12Z)) + O2 → 2 Oxidized ferredoxin + 2 H2O + 1,2-Diacyl-3-O-galactosyl-sn-glycerol(16:1(9Z)/16:3(6Z,9Z,12Z))  (chloroplast)
   Genes: PHATRDRAFT_44622

75. Galactolipid galactosyltransferase(16:1(9Z)/16:0)
   1,2-Diacyl-3-O-galactosyl-sn-glycerol(16:1(9Z)/16:0) + 1,2-Diacyl-3-O-galactosyl-sn-glycerol(16:1(9Z)/16:3(6Z,9Z,12Z)) → 1,2-Diacyl-sn-glycerol(16:1(9Z)/16:3(6Z,9Z,12Z)) + Digalactosyl-diacylglycerol(16:1(9Z)/16:0)  (chloroplast)
   Genes: PHATRDRAFT_12884

76. Monogalactosyldiacylglycerol synthase(16:1(9Z)/16:3(6Z,9Z,12Z))
   1,2-Diacyl-sn-glycerol(16:1(9Z)/16:3(6Z,9Z,12Z)) + UDPgalactose → H+ + 1,2-Diacyl-3-O-galactosyl-sn-glycerol(16:1(9Z)/16:3(6Z,9Z,12Z)) + UDP  (chloroplast)
   Genes: PHATRDRAFT_14125 or PHATRDRAFT_54168 or PHATRDRAFT_9619

77. Galactolipid galactosyltransferase(18:1(9Z)/16:1(9Z))
   1,2-Diacyl-3-O-galactosyl-sn-glycerol(16:1(9Z)/16:3(6Z,9Z,12Z)) + Monogalactosyldiacylglycerol (1-(9Z)-octadecenoyl,2-(9Z)-hexadecenoyl, 18:1(9Z)/16:1(9Z)) → 1,2-Diacyl-sn-glycerol(16:1(9Z)/16:3(6Z,9Z,12Z)) + Digalactosyldiacylglycerol (1-(9Z)-octadecenoyl,2-(9Z)-hexadecenoyl, 18:1(9Z)/16:1(9Z))  (chloroplast)
   Genes: PHATRDRAFT_12884

78. Galactolipid galactosyltransferase(16:1(9Z)/16:1(9Z))
   1,2-Diacyl-3-O-galactosyl-sn-glycerol(16:1(9Z)/16:3(6Z,9Z,12Z)) + 1,2-Diacyl-3-beta-D-galactosyl-sn-glycerol (n-C16 1) → 1,2-Diacyl-sn-glycerol(16:1(9Z)/16:3(6Z,9Z,12Z)) + Digalactosyl-diacylglycerol(n-C16 1)  (chloroplast)
   Genes: PHATRDRAFT_12884

79. Galactolipid galactosyltransferase(20:5(5Z,8Z,11Z,14Z,17Z)/16:0)
   1,2-Diacyl-3-O-galactosyl-sn-glycerol(16:1(9Z)/16:3(6Z,9Z,12Z)) + 1,2-Diacyl-3-O-galactosyl-sn-glycerol(20:5(5Z,8Z,11Z,14Z,17Z)/16:0) → 1,2-Diacyl-sn-glycerol(16:1(9Z)/16:3(6Z,9Z,12Z)) + Digalactosyl-diacylglycerol(20:5(5Z,8Z,11Z,14Z,17Z)/16:0)  (chloroplast)
   Genes: PHATRDRAFT_12884

80. Galactolipid galactosyltransferase(18:1(9Z)/16:2(9Z,12Z))
   1,2-Diacyl-3-O-galactosyl-sn-glycerol(16:1(9Z)/16:3(6Z,9Z,12Z)) + 1,2-Diacyl-3-O-galactosyl-sn-glycerol(18:1(9Z)/16:2(9Z,12Z)) → 1,2-Diacyl-sn-glycerol(16:1(9Z)/16:3(6Z,9Z,12Z)) + Digalactosyl-diacylglycerol(18:1(9Z)/16:2(9Z,12Z))  (chloroplast)
   Genes: PHATRDRAFT_12884

81. Galactolipid galactosyltransferase(20:5(5Z,8Z,11Z,14Z,17Z)/16:1(9Z))
   1,2-Diacyl-3-O-galactosyl-sn-glycerol(16:1(9Z)/16:3(6Z,9Z,12Z)) + 1,2-Diacyl-3-O-galactosyl-sn-glycerol(20:5(5Z,8Z,11Z,14Z,17Z)/16:1(9Z)) → 1,2-Diacyl-sn-glycerol(16:1(9Z)/16:3(6Z,9Z,12Z)) + Digalactosyl-diacylglycerol(20:5(5Z,8Z,11Z,14Z,17Z)/16:1(9Z))  (chloroplast)
   Genes: PHATRDRAFT_12884

82. Galactolipid galactosyltransferase(20:5(5Z,8Z,11Z,14Z,17Z)/16:2(9Z,12Z))
   1,2-Diacyl-3-O-galactosyl-sn-glycerol(16:1(9Z)/16:3(6Z,9Z,12Z)) + 1,2-Diacyl-3-O-galactosyl-sn-glycerol(20:5(5Z,8Z,11Z,14Z,17Z)/16:2(9Z,12Z)) → 1,2-Diacyl-sn-glycerol(16:1(9Z)/16:3(6Z,9Z,12Z)) + Digalactosyl-diacylglycerol(20:5(5Z,8Z,11Z,14Z,17Z)/16:2(9Z,12Z))  (chloroplast)
   Genes: PHATRDRAFT_12884

83. Galactolipid galactosyltransferase(20:5(5Z,8Z,11Z,14Z,17Z)/16:3(6Z,9Z,12Z))
   1,2-Diacyl-3-O-galactosyl-sn-glycerol(16:1(9Z)/16:3(6Z,9Z,12Z)) + 1,2-Diacyl-3-O-galactosyl-sn-glycerol(20:5(5Z,8Z,11Z,14Z,17Z)/16:3(6Z,9Z,12Z)) → 1,2-Diacyl-sn-glycerol(16:1(9Z)/16:3(6Z,9Z,12Z)) + Digalactosyl-diacylglycerol(20:5(5Z,8Z,11Z,14Z,17Z)/16:3(6Z,9Z,12Z))  (chloroplast)
   Genes: PHATRDRAFT_12884

84. Galactolipid galactosyltransferase(18:1(9Z)/16:3(6Z,9Z,12Z))
   1,2-Diacyl-3-O-galactosyl-sn-glycerol(16:1(9Z)/16:3(6Z,9Z,12Z)) + 1,2-Diacyl-3-O-galactosyl-sn-glycerol(18:1(9Z)/16:3(6Z,9Z,12Z)) → 1,2-Diacyl-sn-glycerol(16:1(9Z)/16:3(6Z,9Z,12Z)) + Digalactosyl-diacylglycerol(18:1(9Z)/16:3(6Z,9Z,12Z))  (chloroplast)
   Genes: PHATRDRAFT_12884

85. Galactolipid acylhydrolase (MGDG)(16:1(9Z)/16:3(6Z,9Z,12Z))
   2 H2O + 1,2-Diacyl-3-O-galactosyl-sn-glycerol(16:1(9Z)/16:3(6Z,9Z,12Z)) → Galactosylglycerol + 2 H+ + (6Z,9Z,12Z)-hexadecatrienoate (C16:3) + Hexadecenoate (n-C16:1)  (chloroplast)
   Genes: PHATRDRAFT_46193

86. Delta-12 desaturase (16:2(9Z,12Z)/16:3(6Z,9Z,12Z))(MGDG sn-1)
   2 Reduced ferredoxin + 2 H+ + 1,2-Diacyl-3-O-galactosyl-sn-glycerol(16:1(9Z)/16:3(6Z,9Z,12Z)) + O2 → 2 Oxidized ferredoxin + 2 H2O + 1,2-Diacyl-3-O-galactosyl-sn-glycerol(16:2(9Z,12Z)/16:3(6Z,9Z,12Z))  (chloroplast)
   Genes: PTD12 [PHATRDRAFT_48423]

87. Galactolipid acylhydrolase (MGDG)(16:2(9Z,12Z)/16:3(6Z,9Z,12Z))
   2 H2O + 1,2-Diacyl-3-O-galactosyl-sn-glycerol(16:2(9Z,12Z)/16:3(6Z,9Z,12Z)) → Galactosylglycerol + 2 H+ + (6Z,9Z,12Z)-hexadecatrienoate (C16:3) + (9Z,12Z)-hexadecadienoate  (chloroplast)
   Genes: PHATRDRAFT_46193

88. Galactolipid galactosyltransferase(16:1(9Z)/16:0)
   1,2-Diacyl-3-O-galactosyl-sn-glycerol(16:1(9Z)/16:0) + 1,2-Diacyl-3-O-galactosyl-sn-glycerol(16:1(9Z)/16:2(9Z,12Z)) → 1,2-Diacyl-sn-glycerol(16:1(9Z)/16:2(9Z,12Z)) + Digalactosyl-diacylglycerol(16:1(9Z)/16:0)  (chloroplast)
   Genes: PHATRDRAFT_12884

89. Monogalactosyldiacylglycerol synthase(16:1(9Z)/16:2(9Z,12Z))
   1,2-Diacyl-sn-glycerol(16:1(9Z)/16:2(9Z,12Z)) + UDPgalactose → H+ + 1,2-Diacyl-3-O-galactosyl-sn-glycerol(16:1(9Z)/16:2(9Z,12Z)) + UDP  (chloroplast)
   Genes: PHATRDRAFT_14125 or PHATRDRAFT_54168 or PHATRDRAFT_9619

90. Galactolipid galactosyltransferase(18:1(9Z)/16:1(9Z))
   1,2-Diacyl-3-O-galactosyl-sn-glycerol(16:1(9Z)/16:2(9Z,12Z)) + Monogalactosyldiacylglycerol (1-(9Z)-octadecenoyl,2-(9Z)-hexadecenoyl, 18:1(9Z)/16:1(9Z)) → 1,2-Diacyl-sn-glycerol(16:1(9Z)/16:2(9Z,12Z)) + Digalactosyldiacylglycerol (1-(9Z)-octadecenoyl,2-(9Z)-hexadecenoyl, 18:1(9Z)/16:1(9Z))  (chloroplast)
   Genes: PHATRDRAFT_12884

91. Galactolipid galactosyltransferase(16:1(9Z)/16:1(9Z))
   1,2-Diacyl-3-O-galactosyl-sn-glycerol(16:1(9Z)/16:2(9Z,12Z)) + 1,2-Diacyl-3-beta-D-galactosyl-sn-glycerol (n-C16 1) → 1,2-Diacyl-sn-glycerol(16:1(9Z)/16:2(9Z,12Z)) + Digalactosyl-diacylglycerol(n-C16 1)  (chloroplast)
   Genes: PHATRDRAFT_12884

92. Galactolipid galactosyltransferase(20:5(5Z,8Z,11Z,14Z,17Z)/16:0)
   1,2-Diacyl-3-O-galactosyl-sn-glycerol(16:1(9Z)/16:2(9Z,12Z)) + 1,2-Diacyl-3-O-galactosyl-sn-glycerol(20:5(5Z,8Z,11Z,14Z,17Z)/16:0) → 1,2-Diacyl-sn-glycerol(16:1(9Z)/16:2(9Z,12Z)) + Digalactosyl-diacylglycerol(20:5(5Z,8Z,11Z,14Z,17Z)/16:0)  (chloroplast)
   Genes: PHATRDRAFT_12884

93. Galactolipid galactosyltransferase(18:1(9Z)/16:2(9Z,12Z))
   1,2-Diacyl-3-O-galactosyl-sn-glycerol(16:1(9Z)/16:2(9Z,12Z)) + 1,2-Diacyl-3-O-galactosyl-sn-glycerol(18:1(9Z)/16:2(9Z,12Z)) → 1,2-Diacyl-sn-glycerol(16:1(9Z)/16:2(9Z,12Z)) + Digalactosyl-diacylglycerol(18:1(9Z)/16:2(9Z,12Z))  (chloroplast)
   Genes: PHATRDRAFT_12884

94. Galactolipid galactosyltransferase(20:5(5Z,8Z,11Z,14Z,17Z)/16:1(9Z))
   1,2-Diacyl-3-O-galactosyl-sn-glycerol(16:1(9Z)/16:2(9Z,12Z)) + 1,2-Diacyl-3-O-galactosyl-sn-glycerol(20:5(5Z,8Z,11Z,14Z,17Z)/16:1(9Z)) → 1,2-Diacyl-sn-glycerol(16:1(9Z)/16:2(9Z,12Z)) + Digalactosyl-diacylglycerol(20:5(5Z,8Z,11Z,14Z,17Z)/16:1(9Z))  (chloroplast)
   Genes: PHATRDRAFT_12884

95. Galactolipid galactosyltransferase(20:5(5Z,8Z,11Z,14Z,17Z)/16:2(9Z,12Z))
   1,2-Diacyl-3-O-galactosyl-sn-glycerol(16:1(9Z)/16:2(9Z,12Z)) + 1,2-Diacyl-3-O-galactosyl-sn-glycerol(20:5(5Z,8Z,11Z,14Z,17Z)/16:2(9Z,12Z)) → 1,2-Diacyl-sn-glycerol(16:1(9Z)/16:2(9Z,12Z)) + Digalactosyl-diacylglycerol(20:5(5Z,8Z,11Z,14Z,17Z)/16:2(9Z,12Z))  (chloroplast)
   Genes: PHATRDRAFT_12884

96. Galactolipid galactosyltransferase(18:1(9Z)/16:3(6Z,9Z,12Z))
   1,2-Diacyl-3-O-galactosyl-sn-glycerol(16:1(9Z)/16:2(9Z,12Z)) + 1,2-Diacyl-3-O-galactosyl-sn-glycerol(18:1(9Z)/16:3(6Z,9Z,12Z)) → 1,2-Diacyl-sn-glycerol(16:1(9Z)/16:2(9Z,12Z)) + Digalactosyl-diacylglycerol(18:1(9Z)/16:3(6Z,9Z,12Z))  (chloroplast)
   Genes: PHATRDRAFT_12884

97. Galactolipid galactosyltransferase(20:5(5Z,8Z,11Z,14Z,17Z)/16:3(6Z,9Z,12Z))
   1,2-Diacyl-3-O-galactosyl-sn-glycerol(16:1(9Z)/16:2(9Z,12Z)) + 1,2-Diacyl-3-O-galactosyl-sn-glycerol(20:5(5Z,8Z,11Z,14Z,17Z)/16:3(6Z,9Z,12Z)) → 1,2-Diacyl-sn-glycerol(16:1(9Z)/16:2(9Z,12Z)) + Digalactosyl-diacylglycerol(20:5(5Z,8Z,11Z,14Z,17Z)/16:3(6Z,9Z,12Z))  (chloroplast)
   Genes: PHATRDRAFT_12884

98. Galactolipid acylhydrolase (MGDG)(16:1(9Z)/16:2(9Z,12Z))
   2 H2O + 1,2-Diacyl-3-O-galactosyl-sn-glycerol(16:1(9Z)/16:2(9Z,12Z)) → Galactosylglycerol + 2 H+ + (9Z,12Z)-hexadecadienoate + Hexadecenoate (n-C16:1)  (chloroplast)
   Genes: PHATRDRAFT_46193

99. Galactolipid galactosyltransferase(16:1(9Z)/16:1(9Z))
   1,2-Diacyl-3-beta-D-galactosyl-sn-glycerol (n-C16 1) + 1,2-Diacyl-3-O-galactosyl-sn-glycerol(20:5(5Z,8Z,11Z,14Z,17Z)/16:3(6Z,9Z,12Z)) → 1,2-Diacyl-sn-glycerol(20:5(5Z,8Z,11Z,14Z,17Z)/16:3(6Z,9Z,12Z)) + Digalactosyl-diacylglycerol(n-C16 1)  (chloroplast)
   Genes: PHATRDRAFT_12884

100. Monogalactosyldiacylglycerol synthase(20:5(5Z,8Z,11Z,14Z,17Z)/16:3(6Z,9Z,12Z))
   1,2-Diacyl-sn-glycerol(20:5(5Z,8Z,11Z,14Z,17Z)/16:3(6Z,9Z,12Z)) + UDPgalactose → H+ + 1,2-Diacyl-3-O-galactosyl-sn-glycerol(20:5(5Z,8Z,11Z,14Z,17Z)/16:3(6Z,9Z,12Z)) + UDP  (chloroplast)
   Genes: PHATRDRAFT_14125 or PHATRDRAFT_54168 or PHATRDRAFT_9619

101. UDP-galactose-dependent DGDG synthase(20:5(5Z,8Z,11Z,14Z,17Z)/16:3(6Z,9Z,12Z))
   1,2-Diacyl-3-O-galactosyl-sn-glycerol(20:5(5Z,8Z,11Z,14Z,17Z)/16:3(6Z,9Z,12Z)) + UDPgalactose → Digalactosyl-diacylglycerol(20:5(5Z,8Z,11Z,14Z,17Z)/16:3(6Z,9Z,12Z)) + H+ + UDP  (chloroplast)
   Genes: PHATRDRAFT_11390

102. Galactolipid galactosyltransferase(16:1(9Z)/16:0)
   1,2-Diacyl-3-O-galactosyl-sn-glycerol(16:1(9Z)/16:0) + 1,2-Diacyl-3-O-galactosyl-sn-glycerol(20:5(5Z,8Z,11Z,14Z,17Z)/16:3(6Z,9Z,12Z)) → 1,2-Diacyl-sn-glycerol(20:5(5Z,8Z,11Z,14Z,17Z)/16:3(6Z,9Z,12Z)) + Digalactosyl-diacylglycerol(16:1(9Z)/16:0)  (chloroplast)
   Genes: PHATRDRAFT_12884

103. Galactolipid galactosyltransferase(18:1(9Z)/16:1(9Z))
   Monogalactosyldiacylglycerol (1-(9Z)-octadecenoyl,2-(9Z)-hexadecenoyl, 18:1(9Z)/16:1(9Z)) + 1,2-Diacyl-3-O-galactosyl-sn-glycerol(20:5(5Z,8Z,11Z,14Z,17Z)/16:3(6Z,9Z,12Z)) → 1,2-Diacyl-sn-glycerol(20:5(5Z,8Z,11Z,14Z,17Z)/16:3(6Z,9Z,12Z)) + Digalactosyldiacylglycerol (1-(9Z)-octadecenoyl,2-(9Z)-hexadecenoyl, 18:1(9Z)/16:1(9Z))  (chloroplast)
   Genes: PHATRDRAFT_12884

104. Galactolipid galactosyltransferase(20:5(5Z,8Z,11Z,14Z,17Z)/16:0)
   1,2-Diacyl-3-O-galactosyl-sn-glycerol(20:5(5Z,8Z,11Z,14Z,17Z)/16:0) + 1,2-Diacyl-3-O-galactosyl-sn-glycerol(20:5(5Z,8Z,11Z,14Z,17Z)/16:3(6Z,9Z,12Z)) → 1,2-Diacyl-sn-glycerol(20:5(5Z,8Z,11Z,14Z,17Z)/16:3(6Z,9Z,12Z)) + Digalactosyl-diacylglycerol(20:5(5Z,8Z,11Z,14Z,17Z)/16:0)  (chloroplast)
   Genes: PHATRDRAFT_12884

Subsystem: Galactoglycerolipid metabolism